Regulon: FruR regulon
Species: Vibrio vulnificus CMCP6
Database: RegPrecise 3
Biological process: Fructose utilization
Effector: Fructose-1-phosphate; Fructose-1,6-diphosphate
Regulator family: LacI
Regulator locus tag: VV20201
Regulog: FruR - Vibrionales
Regulator type: Transcription factor
Regulation mode: repressor
Size: 4 genes in 2 operons
Method: comparative genomics reconstruction; positions are relative to the first gene's start codon

Regulated operons:
- fruB-fruK-fruA. Sites: GCTGAATCGATTCAGt at -387 (score 5.6); GCTGAAagGATTCAGC at -365 (score 5.2); GCTGAATCGGTTCAGC at -215 (score 5.2). Genes: fruB (VV20200): Fructose-specific phosphocarrier protein HPr (EC 2.7.1.69) / PTS system, fructose-specific IIA component (EC 2.7.1.69); fruK (VV20199): 1-phosphofructokinase (EC 2.7.1.56); fruA (VV20198): PTS system, fructose-specific IIB component (EC 2.7.1.69) / PTS system, fructose-specific IIC component (EC 2.7.1.69).
- fruR. Sites: GCTGAACCGATTCAGC at -258 (score 5.1); GCTGAATCCTTTCAGC at -108 (score 5.1); ACTGAATCGATTCAGC at -86 (score 5.2). Genes: fruR (VV20201): Fructose operon transcriptional regulator FruR, LacI family.
